Protoheme biosynthesis in Rhodopseudomonas palustris (strain ATCC BAA-98 / CGA009)

Class: Porphyrin-containing compound metabolism

Sub-pathway: protoheme from protoporphyrin-IX
Step 1 of 1: Ferrochelatase, gene hemH (RPA0875), UniProt Q6NBF3, EC 4.98.1.1
  heme b + 2 H(+) = protoporphyrin IX + Fe(2+) [RHEA:22584]
  Location: Cytoplasm
  Function: Catalyzes the ferrous insertion into protoporphyrin IX.
  Evidence for the pathway: by sequence model
